Organism: Nematostella vectensis (Starlet sea anemone)

Sub-pathway: L-alanine and anthranilate from L-kynurenine
Step 1 of 1: Kynureninase, gene kynu, UniProt A7SCH8, EC 3.7.1.3
  L-kynurenine + H2O = anthranilate + L-alanine + H(+) [RHEA:16813]
  3-hydroxy-L-kynurenine + H2O = 3-hydroxyanthranilate + L-alanine + H(+) [RHEA:25143]
  Cofactors: pyridoxal 5'-phosphate
  Location: Cytoplasm
  Evidence for the pathway: by sequence model

Pathway: L-kynurenine degradation (amino-acid degradation) in Nematostella vectensis (Starlet sea anemone).
